Organism: Pseudomonas aeruginosa PAO1
Location: Cytoplasmic
General function: response to oxidative stress, oxidation-reduction process
Specific function: glutathione peroxidase activity

Reactions
A-LIPID-HYDROPEROXIDE + glutathione + Hydrogen ion => Lipids + glutathione disulfide + Water

Gene Ontology
Function: glutathione peroxidase activity
Process: response to oxidative stress; oxidation-reduction process

Protein: probable glutathione peroxidase (PA2826)